Pcdhga8 (MGI:MGI:1935221)
GO-CAM causal activity model. Organism: Mus musculus.

Annotated activities:
- Pcdhga8 has no recorded biological process [no data found: GO_REF:0000015]
- Pcdhga8 has no recorded molecular function [no data found: GO_REF:0000015]
Other statements:
- Pcdhga8 (located in membrane) [direct assay: PMID 15347688]